Membrane Transport in an unnamed organism (part 1 of 3)
Subsystem of iBsu1103 (BioModels MODEL2408030002), a genome-scale metabolic model of an unnamed organism. It holds 296 reactions and 210 genes.

- NH3_H4N [extracellular] <-> NH3_H4N [cytosol]. Ammonia transport via diffusion, encoded by MUY_04023.
- Magnesium_Mg [extracellular] -> Magnesium_Mg [cytosol]. magnesium transport in/out via permease (no H+) (EC 1.A.35.-.-), encoded by (MUY_01492) or (MUY_04021) or (MUY_00874).
- H+_H [extracellular] + Citrate_C6H5O7 [extracellular] + Magnesium_Mg [extracellular] <-> H+_H [cytosol] + Citrate_C6H5O7 [cytosol] + Magnesium_Mg [cytosol]. Citrate-Mg2+:H+ symporter, encoded by MUY_00203.
- H+_H [cytosol] + Citrate_C6H5O7 [cytosol] -> H+_H [extracellular] + Citrate_C6H5O7 [extracellular]. citrate uptake (EC 2.A.1.6.-), encoded by MUY_04306.
- H2O_H2O [cytosol] + ATP_C10H13N5O13P3 [cytosol] + 2 Citrate_C6H5O7 [extracellular] + Fe3+_Fe [extracellular] -> ADP_C10H13N5O10P2 [cytosol] + Orthophosphate_HO4P [cytosol] + H+_H [cytosol] + 2 Citrate_C6H5O7 [cytosol] + Fe3+_Fe [cytosol]. iron (III) dicitrate transport via ABC system, encoded by (MUY_03601 and MUY_03600 and MUY_03599) or (MUY_03598).
- ADP_C10H13N5O10P2 [cytosol] + Orthophosphate_HO4P [cytosol] + 4 H+_H [extracellular] <-> H2O_H2O [cytosol] + ATP_C10H13N5O13P3 [cytosol] + 3 H+_H [cytosol]. ATP synthase (four protons for one ATP) (EC 3.6.3.14), encoded by MUY_04060 and MUY_04061 and MUY_04062 and MUY_04063 and MUY_04064 and MUY_04065 and MUY_04066 and MUY_04067 and MUY_04068.
- H2O_H2O [cytosol] + ATP_C10H13N5O13P3 [cytosol] + D Glucose [extracellular] -> ADP_C10H13N5O10P2 [cytosol] + Orthophosphate_HO4P [cytosol] + D Glucose [cytosol] + H+_H [cytosol]. D-Glucose-ABC transport (EC 7.5.2.-), encoded by (MUY_01190 and MUY_01191 and MUY_01192) or (MUY_01095).
- H2O_H2O [cytosol] + ATP_C10H13N5O13P3 [cytosol] + Orthophosphate_HO4P [extracellular] <-> ADP_C10H13N5O10P2 [cytosol] + 2 Orthophosphate_HO4P [cytosol] + H+_H [cytosol]. Orthophosphate-ABC transport (EC 3.6.3.27, 3.A.1.7.-, 7.3.2.1), encoded by MUY_02744 and MUY_02745 and MUY_02746 and MUY_02747 and MUY_02748.
- H2O_H2O [cytosol] + ATP_C10H13N5O13P3 [cytosol] + Zinc_Zn [extracellular] <-> ADP_C10H13N5O10P2 [cytosol] + Orthophosphate_HO4P [cytosol] + Zinc_Zn [cytosol] + H+_H [cytosol]. Zinc-ABC transport (EC 3.A.1.15.-, 7.2.2.s), encoded by (MUY_02928 and MUY_02929 and MUY_02930) or (MUY_03670) or (MUY_01597).
- H+_H [extracellular] + D Glucarate [extracellular] <-> H+_H [cytosol] + D Glucarate [cytosol]. glucarate transport in via proton symport (EC 2.A.3.1.-), encoded by MUY_00259.
- H+_H [extracellular] + Hypoxanthine_C5H4N4O [extracellular] <-> H+_H [cytosol] + Hypoxanthine_C5H4N4O [cytosol]. Hypoxanthine ion-coupled transport, encoded by (MUY_03297) or (MUY_00731) or (MUY_02412) or (MUY_04148).
- L Aspartate [extracellular] + H+_H [extracellular] <-> L Aspartate [cytosol] + H+_H [cytosol]. Aspartate-H+ symport, encoded by MUY_03339.
- H+_H [extracellular] + L Rhamnose [extracellular] <-> H+_H [cytosol] + L Rhamnose [cytosol]. L-rhamnose transport via proton symport, encoded by (MUY_01433 and MUY_01434 and MUY_01435) or (MUY_01450).
- H+_H [extracellular] + ARSENOBETAINE_C5H11O2As [extracellular] <-> H+_H [cytosol] + ARSENOBETAINE_C5H11O2As [cytosol]. arsenobetaine transport in via proton symport, encoded by MUY_03302.
- H+_H [extracellular] + Glycolate_C2H3O3 [extracellular] <-> H+_H [cytosol] + Glycolate_C2H3O3 [cytosol]. Glycolate transport via proton symport, encoded by (MUY_03811) or (MUY_00341).
- H+_H [extracellular] + Inosine_C10H12N4O5 [extracellular] <-> H+_H [cytosol] + Inosine_C10H12N4O5 [cytosol]. INSt2r, encoded by MUY_02572.
- Zinc_Zn [cytosol] + H+_H [extracellular] + Potassium_K [extracellular] <-> Zinc_Zn [extracellular] + H+_H [cytosol] + Potassium_K [cytosol]. ZN2t4, encoded by MUY_03577.
- H+_H [extracellular] + p Benzenediol [extracellular] <-> H+_H [cytosol] + p Benzenediol [cytosol]. hydroqui transport in/out via proton symport, no gene assigned.
- H+_H [extracellular] + Folate_C19H17N7O6 [extracellular] <-> H+_H [cytosol] + Folate_C19H17N7O6 [cytosol]. FOLt, no gene assigned.
- H+_H [extracellular] + (R) Malate [extracellular] <-> H+_H [cytosol] + (R) Malate [cytosol]. D-malate transport in via proton symport, encoded by (MUY_00820) or (MUY_04087).
- H+_H [extracellular] + Betaine_C5H11NO2 [extracellular] <-> H+_H [cytosol] + Betaine_C5H11NO2 [cytosol]. betaine (glycine betaine) transport in/out via proton symport (EC 2.A.1.6.-), encoded by MUY_03302.
- L Lysine [cytosol] + H+_H [extracellular] <-> L Lysine [extracellular] + H+_H [cytosol]. LYSt3r, encoded by MUY_01236.
- H+_H [cytosol] + 2 Ferricytochrome c [cytosol] + mql7_C46H66O2 [cytosol] <-> 3 H+_H [extracellular] + 2 Ferrocytochrome c [cytosol] + Menaqui 7 [cytosol]. cytochrome-c reductase (menaquinol 7: 3 protons) (EC 1.10.2.2), encoded by MUY_02458 and MUY_02459 and MUY_02460.
- 0.5 Oxygen_O2 [cytosol] + 6 H+_H [cytosol] + 2 Ferrocytochrome c [cytosol] <-> H2O_H2O [cytosol] + 4 H+_H [extracellular] + 2 Ferricytochrome c [cytosol]. cytochrome-c oxidase (H+/e- = 2) (EC 1.9.3.1), encoded by MUY_01713 and MUY_01714 and MUY_01715 and MUY_01716.
- H2O_H2O [cytosol] + ATP_C10H13N5O13P3 [cytosol] + L Arabinose [extracellular] -> ADP_C10H13N5O10P2 [cytosol] + Orthophosphate_HO4P [cytosol] + H+_H [cytosol] + L Arabinose [cytosol]. L-Arabinose-ABC transport, encoded by (MUY_03165 and MUY_03166 and MUY_03167) or (MUY_01190 and MUY_01191 and MUY_01192) or (MUY_01095).
- H+_H [extracellular] + L Arabinose [extracellular] <-> H+_H [cytosol] + L Arabinose [cytosol]. L-arabinose transport via proton symport, no gene assigned.
- 2 Oxoglutarate [extracellular] + H+_H [extracellular] <-> 2 Oxoglutarate [cytosol] + H+_H [cytosol]. 2-oxoglutarate transport in via proton symport (EC 2.A.1.6.-), encoded by MUY_00820.
- Formate_CHO2 [extracellular] + H+_H [extracellular] <-> Formate_CHO2 [cytosol] + H+_H [cytosol]. formate transport in via proton symport, encoded by (MUY_01021) or (MUY_04285).
- H+_H [extracellular] + D Glucuronate [extracellular] <-> H+_H [cytosol] + D Glucuronate [cytosol]. glucuronate transport in via proton symport (EC 2.A.1.14.-), encoded by MUY_01423.
- H+_H [extracellular] + Guanosine_C10H13N5O5 [extracellular] <-> H+_H [cytosol] + Guanosine_C10H13N5O5 [cytosol]. Guanosine ion-coupled transport, encoded by MUY_02572.
- H+_H [extracellular] + D Serine [extracellular] <-> H+_H [cytosol] + D Serine [cytosol]. D-serine transport in/out via proton symport (EC 2.A.3.1.-), encoded by MUY_00568.
- H+_H [extracellular] + Uridine_C9H12N2O6 [extracellular] <-> H+_H [cytosol] + Uridine_C9H12N2O6 [cytosol]. Uridine ion-coupled transport, encoded by (MUY_03522) or (MUY_04341) or (MUY_04374).
- H+_H [extracellular] + beta Alanine [extracellular] <-> H+_H [cytosol] + beta Alanine [cytosol]. beta-Alanine transport in via proton symport, encoded by MUY_00568.
- H+_H [extracellular] + Melibiose_C12H22O11 [extracellular] <-> H+_H [cytosol] + Melibiose_C12H22O11 [cytosol]. melibiose transport in via symport, encoded by MUY_03645.
- 2 H+_H [cytosol] + Nitrate_NO3 [cytosol] + mql7_C46H66O2 [cytosol] <-> H2O_H2O [cytosol] + 2 H+_H [extracellular] + Nitrite_NO2 [cytosol] + Menaqui 7 [cytosol]. nitrate reductase (EC 1.7.99.4), encoded by MUY_02105 and MUY_02106 and MUY_02107 and MUY_02108.
- H2O_H2O [cytosol] + ATP_C10H13N5O13P3 [cytosol] + met L ala L [extracellular] -> ADP_C10H13N5O10P2 [cytosol] + Orthophosphate_HO4P [cytosol] + H+_H [cytosol] + met L ala L [cytosol]. Dipeptide transport via ABC system (met-ala) (EC 3.A.1.5.-), encoded by MUY_01459 and MUY_01460 and MUY_01461 and MUY_01462.
- 0.5 Oxygen_O2 [cytosol] + 4 H+_H [cytosol] + mql7_C46H66O2 [cytosol] -> H2O_H2O [cytosol] + 4 H+_H [extracellular] + Menaqui 7 [cytosol]. menauinol oxidase (7:2 protons), encoded by MUY_04179 and MUY_04180 and MUY_04181 and MUY_04182.
- H2O_H2O [cytosol] + ATP_C10H13N5O13P3 [cytosol] + L Glutamine [extracellular] -> ADP_C10H13N5O10P2 [cytosol] + Orthophosphate_HO4P [cytosol] + L Glutamine [cytosol] + H+_H [cytosol]. L-Glutamine-ABC transport (EC 3.6.3.21, 7.4.2.1), encoded by MUY_02643.
- L Glutamine [extracellular] + Sodium_Na [extracellular] <-> L Glutamine [cytosol] + Sodium_Na [cytosol]. Na+ Glutamine symporter, encoded by MUY_00246.
- L Glutamate [extracellular] + Sodium_Na [extracellular] <-> L Glutamate [cytosol] + Sodium_Na [cytosol]. GLUt4i, encoded by (MUY_01003) or (MUY_01145).
- L Glutamate [extracellular] + H+_H [extracellular] <-> L Glutamate [cytosol] + H+_H [cytosol]. GLUt2, encoded by (MUY_01145) or (MUY_03339).
- H+_H [extracellular] + Thymidine_C10H14N2O5 [extracellular] <-> H+_H [cytosol] + Thymidine_C10H14N2O5 [cytosol]. Thymidine ion-coupled transport, encoded by (MUY_03522) or (MUY_04341) or (MUY_04374).
- H+_H [extracellular] + L Isoleucine [extracellular] <-> H+_H [cytosol] + L Isoleucine [cytosol]. Branched chain amino acid:H+ symporter (Isoleucine), encoded by (MUY_02131) or (MUY_03245).
- H+_H [extracellular] + L Histidine [extracellular] <-> H+_H [cytosol] + L Histidine [cytosol]. HISt2, encoded by MUY_00237.
- ca2_Ca [cytosol] + H+_H [extracellular] <-> ca2_Ca [extracellular] + H+_H [cytosol]. cpd00063 transport in/out via proton antiporter (EC 2.A.19.-.-), encoded by MUY_00867.
- ca2_Ca [extracellular] + H+_H [extracellular] + Citrate_C6H5O7 [extracellular] <-> ca2_Ca [cytosol] + H+_H [cytosol] + Citrate_C6H5O7 [cytosol]. citrate-Ca2+:H+ symporter, no gene assigned.
- H2O_H2O [cytosol] + ATP_C10H13N5O13P3 [cytosol] + ca2_Ca [cytosol] -> ADP_C10H13N5O10P2 [cytosol] + Orthophosphate_HO4P [cytosol] + ca2_Ca [extracellular] + H+_H [cytosol]. cpd00063 efflux  via ABC system (EC 3.6.3.-, 3.6.3.8, 7.2.2.h), encoded by MUY_01796.
- H+_H [extracellular] + Cytosine_C4H5N3O [extracellular] <-> H+_H [cytosol] + Cytosine_C4H5N3O [cytosol]. cytosine transport in via proton symport, encoded by MUY_02572.
- H+_H [extracellular] + Salicyl alcohol [extracellular] <-> H+_H [cytosol] + Salicyl alcohol [cytosol]. 2-(hydroxymethyl)phenol transport in/out via proton symport, no gene assigned.
- H+_H [extracellular] + Phenylacetaldehyde_C8H8O [extracellular] <-> H+_H [cytosol] + Phenylacetaldehyde_C8H8O [cytosol]. Phenylacetaldehyde transport in via proton symport, no gene assigned.
- H+_H [extracellular] + 2 Dehydro 3 deoxy D gluconate [extracellular] <-> H+_H [cytosol] + 2 Dehydro 3 deoxy D gluconate [cytosol]. 2-dehydro-3-deoxy-D-gluconate transport via proton symport, reversible, encoded by MUY_03958.
- H+_H [extracellular] + Xanthine_C5H4N4O2 [extracellular] <-> H+_H [cytosol] + Xanthine_C5H4N4O2 [cytosol]. Xanthine ion-coupled transport (EC 2.A.40.-.-), encoded by (MUY_02412) or (MUY_00731) or (MUY_03297) or (MUY_04148).
- Sulfate_O4S [extracellular] + H+_H [extracellular] <-> Sulfate_O4S [cytosol] + H+_H [cytosol]. sulfate transport in via proton symport (EC 2.A.53.-.-), encoded by (MUY_01789) or (MUY_04492) or (MUY_03848).
- H+_H [extracellular] + D Galactarate [extracellular] <-> H+_H [cytosol] + D Galactarate [cytosol]. galactarate transport in via proton symport (EC 2.A.3.1.-), encoded by MUY_00259.
- H+_H [extracellular] + D Galacturonate [extracellular] <-> H+_H [cytosol] + D Galacturonate [cytosol]. galacturonate transport in via proton symport (EC 2.A.1.14.-), encoded by MUY_01423.
- H+_H [extracellular] + (S) Lactate [extracellular] <-> H+_H [cytosol] + (S) Lactate [cytosol]. L-lactate reversible transport via proton symport, encoded by (MUY_00341) or (MUY_03811).
- H+_H [extracellular] + sn Glycerol 3 phosphate [extracellular] <-> H+_H [cytosol] + sn Glycerol 3 phosphate [cytosol]. glycerol-3-phosphate transport in via proton symport, encoded by MUY_04401.
- H+_H [extracellular] + myo Inositol [extracellular] <-> H+_H [cytosol] + myo Inositol [cytosol]. inositol transport in via proton symport, encoded by (MUY_04392) or (MUY_00579) or (MUY_03967).
- L Tryptophan [extracellular] + H+_H [extracellular] <-> L Tryptophan [cytosol] + H+_H [cytosol]. L-tryptophan transport in via proton symport (EC 2.A.3.1.-), encoded by MUY_01127.
- H+_H [extracellular] + Nitrate_NO3 [extracellular] <-> H+_H [cytosol] + Nitrate_NO3 [cytosol]. nitrate transport in via proton symport, encoded by (MUY_00339) or (MUY_02116).
- H+_H [cytosol] + Sodium_Na [extracellular] <-> H+_H [extracellular] + Sodium_Na [cytosol]. Proton sodium antiport, encoded by MUY_03469 and MUY_03470 and MUY_03471 and MUY_03472 and MUY_03473 and MUY_03474 and MUY_03475.
- H+_H [extracellular] + Nitrite_NO2 [cytosol] -> H+_H [cytosol] + Nitrite_NO2 [extracellular]. nitrite transport out via proton antiport, encoded by MUY_02116.
- H+_H [extracellular] + Tyramine_C8H12NO [extracellular] <-> H+_H [cytosol] + Tyramine_C8H12NO [cytosol]. tyramine transport, no gene assigned.
- 4 Hydroxyphenylacetaldehyde [extracellular] + H+_H [extracellular] <-> H+_H [cytosol] + 4 Hydroxyphenylacetaldehyde [cytosol]. 4_hydroxyphenylacetaldehyde transport, no gene assigned.
- H+_H [extracellular] + Uracil_C4H4N2O2 [extracellular] <-> H+_H [cytosol] + Uracil_C4H4N2O2 [cytosol]. Uracil ion-coupled transport (EC 2.A.40.-.-), encoded by (MUY_01778) or (MUY_02572) or (MUY_00731) or (MUY_03297).
- Glycine_C2H5NO2 [extracellular] + H+_H [extracellular] <-> Glycine_C2H5NO2 [cytosol] + H+_H [cytosol]. glycine transport in/out via proton symport (EC 2.A.3.1.-), encoded by MUY_00568.
- Glycine_C2H5NO2 [extracellular] + Sodium_Na [extracellular] <-> Glycine_C2H5NO2 [cytosol] + Sodium_Na [cytosol]. glycine reversible transport via sodium symport, encoded by MUY_00837.
- (S) Malate [extracellular] + Sodium_Na [extracellular] <-> (S) Malate [cytosol] + Sodium_Na [cytosol]. Na+/malate symporter, encoded by (MUY_03467) or (MUY_04288).
- H+_H [extracellular] + (S) Malate [extracellular] <-> H+_H [cytosol] + (S) Malate [cytosol]. L-malate transport in via proton symport (EC 2.A.56.-.-), encoded by (MUY_04306) or (MUY_00820) or (MUY_04087).
- H+_H [extracellular] + 4 Hydroxybenzoate [extracellular] <-> H+_H [cytosol] + 4 Hydroxybenzoate [cytosol]. 4_Hydroxybenzoate transport in via proton symport, no gene assigned.
- H+_H [extracellular] + Deoxyadenosine_C10H13N5O3 [extracellular] <-> H+_H [cytosol] + Deoxyadenosine_C10H13N5O3 [cytosol]. DADNt2, encoded by MUY_02572.
- H+_H [extracellular] + D Mannose [extracellular] <-> H+_H [cytosol] + D Mannose [cytosol]. D-mannose transport in via proton symport, encoded by MUY_04078.
- H+_H [extracellular] + Xanthosine_C10H12N4O6 [extracellular] <-> H+_H [cytosol] + Xanthosine_C10H12N4O6 [cytosol]. Xanthosine transport via proton symport, encoded by MUY_02572.
- H+_H [extracellular] + Adenosine_C10H13N5O4 [extracellular] <-> H+_H [cytosol] + Adenosine_C10H13N5O4 [cytosol]. ADNt2r, encoded by MUY_02572.
- 0.5 Oxygen_O2 [cytosol] + 2 H+_H [cytosol] + mql7_C46H66O2 [cytosol] -> H2O_H2O [cytosol] + 2 H+_H [extracellular] + Menaqui 7 [cytosol]. menaquinol oxidase (7:1 protons), encoded by (MUY_03368 and MUY_03369) or (MUY_04282 and MUY_04283).
- H2O_H2O [cytosol] + ATP_C10H13N5O13P3 [cytosol] + Ala Leu [extracellular] -> ADP_C10H13N5O10P2 [cytosol] + Orthophosphate_HO4P [cytosol] + H+_H [cytosol] + Ala Leu [cytosol]. Dipeptide transport via ABC system (ala-leu) (EC 3.6.3.23, 3.A.1.5.-), encoded by MUY_01459 and MUY_01460 and MUY_01461 and MUY_01462.
- H+_H [extracellular] + Guanine_C5H5N5O [extracellular] <-> H+_H [cytosol] + Guanine_C5H5N5O [cytosol]. Guanine ion-coupled transport, encoded by MUY_02572.
- H+_H [cytosol] + chromate_H2O4Cr [extracellular] -> H+_H [extracellular] + chromate_H2O4Cr [cytosol]. chromate transport out via proton antiport (EC 2.A.51.-.-), encoded by (MUY_03987) or (MUY_03988).
- H+_H [extracellular] + Cytidine_C9H13N3O5 [extracellular] -> H+_H [cytosol] + Cytidine_C9H13N3O5 [cytosol]. Cytidine ion-coupled transport, encoded by (MUY_03522) or (MUY_04341) or (MUY_04374).
- D Glucose [extracellular] + H+_H [extracellular] <-> D Glucose [cytosol] + H+_H [cytosol]. D-glucose transport in via proton symport, encoded by (MUY_04078) or (MUY_02165).
- H+_H [extracellular] + D Alanine [extracellular] <-> H+_H [cytosol] + D Alanine [cytosol]. D-alanine transport in via proton symport (EC 2.A.3.1.-), encoded by (MUY_00568) or (MUY_00837).
- H+_H [extracellular] + (S)(+) Allantoin [extracellular] <-> H+_H [cytosol] + (S)(+) Allantoin [cytosol]. allantoin transport in via proton symport, encoded by MUY_02572.
- H+_H [extracellular] + Potassium_K [extracellular] + cd2_Cd [cytosol] <-> H+_H [cytosol] + Potassium_K [cytosol] + cd2_Cd [extracellular]. cadminum transport out via antiport, encoded by MUY_03577.
- H+_H [extracellular] + Pantothenate_C9H16NO5 [extracellular] <-> H+_H [cytosol] + Pantothenate_C9H16NO5 [cytosol]. PNTOt2, encoded by MUY_04191.
- Orthophosphate_HO4P [cytosol] + H+_H [cytosol] -> Orthophosphate_HO4P [extracellular] + H+_H [extracellular]. PIt6 (EC 2.A.20.-.-), encoded by MUY_01427.
- Manganese_Mn [extracellular] + H+_H [extracellular] -> Manganese_Mn [cytosol] + H+_H [cytosol]. manganese transport in via proton symport (EC 2.A.55.-.-), encoded by MUY_00505.
- H+_H [extracellular] + D Gluconic acid [extracellular] <-> H+_H [cytosol] + D Gluconic acid [cytosol]. D-gluconate transport via proton symport, encoded by (MUY_02933) or (MUY_04435).
- H+_H [extracellular] + Riboflavin_C17H20N4O6 [extracellular] <-> H+_H [cytosol] + Riboflavin_C17H20N4O6 [cytosol]. riboflavin transport in/out via proton symport, encoded by MUY_02513.
- H+_H [extracellular] + Nitrite_NO2 [extracellular] <-> H+_H [cytosol] + Nitrite_NO2 [cytosol]. nitrite transport in via proton symport, encoded by (MUY_04285) or (MUY_00339).
- H+_H [extracellular] + L Valine [extracellular] <-> H+_H [cytosol] + L Valine [cytosol]. L-valine transport in via proton symport, encoded by (MUY_02131) or (MUY_03245).
- H+_H [extracellular] + L Leucine [extracellular] <-> H+_H [cytosol] + L Leucine [cytosol]. Branched chain amino acid:H+ symporter (Leucine), encoded by (MUY_02131) or (MUY_03245).
- H+_H [extracellular] + Deoxycytidine_C9H13N3O4 [extracellular] <-> H+_H [cytosol] + Deoxycytidine_C9H13N3O4 [cytosol]. Deoxycytidine ion-coupled transport, encoded by (MUY_04374) or (MUY_04341) or (MUY_03522).
- H+_H [extracellular] + Thiamin monophosphate [extracellular] <-> H+_H [cytosol] + Thiamin monophosphate [cytosol]. Trimetaphosphate transport in via proton symport, no gene assigned.
- H+_H [extracellular] + 6 Deoxy L galactose [extracellular] <-> H+_H [cytosol] + 6 Deoxy L galactose [cytosol]. L-Fucose transport in via proton symport, no gene assigned.
- H+_H [extracellular] + D Mannose 6 phosphate [extracellular] <-> H+_H [cytosol] + D Mannose 6 phosphate [cytosol]. MAN6P transport in/out via proton symport, no gene assigned.
- Phosphoenolpyruvate_C3H3O6P [extracellular] + H+_H [extracellular] <-> Phosphoenolpyruvate_C3H3O6P [cytosol] + H+_H [cytosol]. Phosphoenolpyruvate transport in via proton symport, no gene assigned.
- Glyoxylate_C2HO3 [extracellular] + H+_H [extracellular] <-> Glyoxylate_C2HO3 [cytosol] + H+_H [cytosol]. glyoxylate transport in via proton symport, no gene assigned.
- H+_H [extracellular] + N Acetyl D mannosamine [extracellular] <-> H+_H [cytosol] + N Acetyl D mannosamine [cytosol]. N-acetyl-D-mannosamine proton symport, no gene assigned.
- H+_H [extracellular] + L Arginine phosphate [extracellular] <-> H+_H [cytosol] + L Arginine phosphate [cytosol]. L-arginine phosphate transport in/out via proton symport, no gene assigned.
- L Serine [extracellular] + H+_H [extracellular] <-> L Serine [cytosol] + H+_H [cytosol]. SERt2 (EC 2.A.42.-.-), no gene assigned.
- H+_H [extracellular] + 2 Phospho D glycerate [extracellular] <-> H+_H [cytosol] + 2 Phospho D glycerate [cytosol]. D-Glycerate 2-phosphate transport in/out via proton symport, no gene assigned.
- H+_H [extracellular] + 3' CMP [extracellular] <-> H+_H [cytosol] + 3' CMP [cytosol]. 3'-CMP transport in via proton symport, no gene assigned.
- H+_H [extracellular] + 2 Deoxy D glucose 6 phosphate [extracellular] <-> H+_H [cytosol] + 2 Deoxy D glucose 6 phosphate [cytosol]. 2-Deoxy-D-Glucose 6-Phosphate transport in via proton symport, no gene assigned.
- H+_H [extracellular] + Triphosphate_HO10P3 [extracellular] <-> H+_H [cytosol] + Triphosphate_HO10P3 [cytosol]. Tripolyphosphate transport in via proton symport, no gene assigned.
- H+_H [extracellular] + beta Methylglucoside [extracellular] <-> H+_H [cytosol] + beta Methylglucoside [cytosol]. N-Acetyl-D-Galactosamine transport in via proton symport, no gene assigned.
- H+_H [extracellular] + Propanoate_C3H5O2 [extracellular] <-> H+_H [cytosol] + Propanoate_C3H5O2 [cytosol]. propionate transport in/out via proton symport (EC 2.A.20.-.-), no gene assigned.